EC 1.4.3.11: L-glutamate oxidase (BRENDA) (part 2 of 2)

Ham, S.; Han, Y.; Kim, S.; Suh, M.; Cho, J.; Lee, H.; Park, S.; Park, K.; Ahn, J.; Joo, J.; Bhatia, S.; Yang, Y. Application of l-glutamate oxidase from Streptomyces sp. X119-6 with catalase (KatE) to whole-cell systems for glutaric acid production in Escherichia coli (2021), Korean J. Chem. Engin., 38, 2106-2112 .
Organisms: Streptomyces sp. X-119-6
Protein: lgoX (Q8L3C7)
Natural substrates and products: L-glutamate + O2 + H2O -> 2-oxoglutarate + NH3 + H2O2
Application: biotechnology (application of L-glutamate oxidase with catalase (KatE) to whole-cell systems for glutaric acid production in Escherichia coli. The 2-oxoglutarate regeneration system has potential for improving production in various aminotransferase systems)
Names used: GOX